Organism: Homo sapiens
Category: Metabolic

## Compounds and other labels in the diagram
L-Cysteine

Pathway: L-Cysteine Drug Metabolism Pathway (PW146973)